A compound

## Properties
  Formula: CH5N3O
  Exact mass: 75.0433
  Mol weight: 75.07

## Reactions
  Canavanine <=> Vinylglycine + this compound (R13112, EC 4.4.1.43)
  Canavanine + H2O <=> L-Homoserine + this compound (R13115, EC 4.4.1.43)

Name of this compound: N-Hydroxyguanidine
KEGG compound C22626

## Cross-references
  PubChem: 497619985
  ChEBI: 43089
  PDB-CCD: HGU[PDBj]
